Ortholog: transcription initiation factor TFIIF subunit alpha
KEGG ortholog K03138
Symbol: TFIIF1, GTF2F1, TFG1

[Pathways]
- Basal transcription factors (map03022)

[Functional classification]
- KEGG Orthology (KO) > Brite Hierarchies > Protein families: genetic information processing > Transcription machinery
- Transcription machinery > Eukaryotic type > RNA polymerase II system > Basal transcription factors > TFIIF

[Genes in model organisms]
- Homo sapiens (human): GTF2F1
- Mus musculus (house mouse): Gtf2f1
- Drosophila melanogaster (fruit fly): TfIIFalpha
- Caenorhabditis elegans (nematode): gtf-2F1
- Saccharomyces cerevisiae (budding yeast): TFG1
- Arabidopsis thaliana (thale cress): RAP74
- Rattus norvegicus (rat): Gtf2f1
- Danio rerio (zebrafish): gtf2f1
- Schizosaccharomyces pombe (fission yeast): tfg1
- Oryza sativa japonica (Japanese rice): 4348225

[Cross-references]
- COG: COG1675
- GO: 0016251

[References]
- Rossignol M et al. Kinase activity and phosphorylation of the largest subunit of TFIIF transcription factor. J Biol Chem 274:22387-92 (1999) doi:10.1074/jbc.274.32.22387
